Reducing-end exoglycosidase activity of CTBS acting on N,N'-diacetylchitobiose, involved in glycan degradation (Human)
GO-CAM causal activity model. Organism: Homo sapiens.
Gene products: CTBS

Activities:
1. hydrolase activity, acting on glycosyl bonds, enabled by CTBS [direct assay: PMID 16115860, PMID 16794344]
   N,N'-diacetylchitobiose => N-acetyl-D-glucosamine [PMID 1527079]
   occurs in: lysosome [GO_REF:0000024]
   part of: chitin catabolic process [PMID 1527079, PMID 16794344]